Text mining of the figure suggests these Homo sapiens genes: GHR, JAK2, SRC

Caption: Multiple intracellular signal transduction pathways are activated by GH. GH (light blue) binds to the transmembrane GHR (dark blue) to initiate signaling pathways. Activated JAK2 (red) phosphorylates signaling molecules, including members of the Stat family (rectangular). Stats 1, 3, and 5a can participate in GH signaling (data not shown); however, Stat5b (dark green) is widely regarded as the principal transcriptional effector. JAK2 phosphorylation of Shc (green) begins a phosphorylation cascade of the MAPK pathway with activation of ERK (purple), whereas phosphorylation of IRS-1 triggers the PI3K (red) pathway. Noncanonical signaling independent of JAK2 through SRC (yellow) leading to activation of ERK has also been demonstrated. These pathways can then act on signaling effectors such as transcription factors (eg, C/EBPβ) to directly affect gene regulation or can lead to cross talk to impact the Stat pathway. Other inputs (shadowed arrow) may similarly alter GH signaling via multiple mechanisms including negative regulation of these pathways. IRS, insulin receptor substrate; c-Src, is the non-receptor protein tyrosine kinase.
Paper: Minireview: Mechanisms of Growth Hormone-Mediated Gene Regulation. Dennis J. Chia. Mol Endocrinol. 2014 Jul;28(7):1012-1025. PMC4075164, Figure 2
Pathway figure: Multiple intracellular signal transduction pathways are activated by GH
